Organism: Homo sapiens

Complexes listed under this subunit:
- Angiomotin isoform p80-Angiostatin complex: PLG, LPA, [this subunit] [Compleat; PMID 16043488]

Subunit: AMOT